Specific pathophysiological mechanisms of EC apoptosis in sepsis
Sepsis-Induced Endothelial Dysfunction: Permeability and Regulated Cell Death. Wei Zhang, et al. J Inflamm Res. 2024;17(NA). PMC11612565, F3

Specific pathophysiological mechanisms of EC apoptosis in sepsis. Increased inflammation and oxidative stress and the activation of the NF-kB signal pathway due to macrophage could aggravate EC apoptosis. Moreover, the ceRNA network comprising non-coding RNA could also regulate EC apoptosis. Created in BioRender. Jiang, L. (2024) http://BioRender.com/k50n929

Candidate Homo sapiens genes, from OCR of the figure and alias matching: BAX, GAB1, SLIT2, PIM1, TUG1, LUADT1, MIR297, MIR21, STAT3, ROCK1, SERP1, SSH1, NRP2, MTOR
